A drug

## Properties
* Formula: C13H17O2. Na
* Exact mass: 228.1126
* Mol weight: 228.26

## Efficacy
* Analgesic, Anti-inflammatory, Antipyretic, COX inhibitor

## Targets
* PTGS1 (COX1)
* PTGS2 (COX2)

## Pathways of the targets
* Arachidonic acid metabolism (hsa00590)

## Metabolism
* Enzyme: CYP2C9

## Class
* Anti-inflammatory
* DG01504  Nonsteroidal anti-inflammatory drug (NSAID)
* DG01908  Anti-inflammatory drug, propionic acid derivative
* Metabolizing enzyme substrate
* DG01642  CYP2C9 substrate

Name of this drug: Ibuprofen sodium
KEGG drug D08059
Also called: Ibuprofen sodium anhydrous; Esprenit (TN)

## Classification
* Anatomical Therapeutic Chemical (ATC) classification > C CARDIOVASCULAR SYSTEM > C01 CARDIAC THERAPY > C01E OTHER CARDIAC PREPARATIONS > C01EB Other cardiac preparations > C01EB16 Ibuprofen
* Anatomical Therapeutic Chemical (ATC) classification > G GENITO URINARY SYSTEM AND SEX HORMONES > G02 OTHER GYNECOLOGICALS > G02C OTHER GYNECOLOGICALS > G02CC Antiinflammatory products for vaginal administration > G02CC01 Ibuprofen
* Anatomical Therapeutic Chemical (ATC) classification > M MUSCULO-SKELETAL SYSTEM > M01 ANTIINFLAMMATORY AND ANTIRHEUMATIC PRODUCTS > M01A ANTIINFLAMMATORY AND ANTIRHEUMATIC PRODUCTS, NON-STEROIDS > M01AE Propionic acid derivatives > M01AE01 Ibuprofen
* Anatomical Therapeutic Chemical (ATC) classification > M MUSCULO-SKELETAL SYSTEM > M02 TOPICAL PRODUCTS FOR JOINT AND MUSCULAR PAIN > M02A TOPICAL PRODUCTS FOR JOINT AND MUSCULAR PAIN > M02AA Antiinflammatory preparations, non-steroids for topical use > M02AA13 Ibuprofen
* Anatomical Therapeutic Chemical (ATC) classification > R RESPIRATORY SYSTEM > R02 THROAT PREPARATIONS > R02A THROAT PREPARATIONS > R02AX Other throat preparations > R02AX02 Ibuprofen
* Drug groups > Anti-inflammatory > DG01504  Nonsteroidal anti-inflammatory drug (NSAID) > DG01908  Anti-inflammatory drug, propionic acid derivative > DG00245  Ibuprofen
* Drug groups > Metabolizing enzyme substrate > DG01642  CYP2C9 substrate > DG00245  Ibuprofen
* Target-based classification of drugs > Enzymes > Oxidoreductases (EC1) > Prostaglandin synthase > PTGS1 (COX1)
* Target-based classification of drugs > Enzymes > Oxidoreductases (EC1) > Prostaglandin synthase > PTGS2 (COX2)
* Drug metabolizing enzymes and transporters [br08309.html] > Drug metabolizing enzymes

## Comment
* Propionic acid derivative
* ATC code: C01EB16 G02CC01 M01AE01 M02AA13 R02AX02
* Chemical structure group: DG00245
* Product (DG00245): D00126<JP/US> D01122<JP> D06606<JP/US>

## Cross-references
* CAS: 31121-93-4
* PubChem: 96024751
* LigandBox: D08059
* J-GLOBAL: J27.647B
